Zdhhc2 in regulation of long-term synaptic potentiation via Akap5 (Mouse)
GO-CAM causal activity model. Organism: Mus musculus.

Activities:
1. protein-cysteine S-palmitoyltransferase activity, enabled by Zdhhc2 [mutant phenotype: PMID 25589740]
   input: Akap5 [PMID 25589740]
   occurs in: postsynaptic recycling endosome [PMID 25589740]
   part of: protein localization to membrane raft (part of synapse assembly) [PMID 25589740]
   directly positively regulates (+) step 2 (Akap5 molecular adaptor activity) [curator inference, mutant phenotype: PMID 25589740, PMID 28167757]
2. molecular adaptor activity, enabled by Akap5 [direct assay: PMID 11943807]
   input: Gria1 [PMID 11943807]
   occurs in: postsynaptic recycling endosome [PMID 22623657]
   part of: postsynaptic neurotransmitter receptor cycle (part of synapse assembly) [PMID 22623657]
   is causally upstream of, positive effect (+) step 3 (Gria1 transmitter-gated monoatomic ion channel activity involved in regulation of postsynaptic membrane potential) [direct assay: PMID 22623657]
3. transmitter-gated monoatomic ion channel activity involved in regulation of postsynaptic membrane potential, enabled by Gria1 [direct assay: PMID 29490264]
   occurs in: dendritic spine membrane [PMID 22623657]
   part of: synapse assembly [PMID 22623657]

Gene products: Akap5, Gria1, Zdhhc2